Organism: Mus musculus
Assembly: Heterotrimer.

Components:
1. Col5a1 (Collagen alpha-1(V) chain, UniProt O88207), 1 copy
2. Col5a2 (Collagen alpha-2(V) chain, UniProt Q3U962), 1 copy
3. Col5a3 (UniProt Q9JLI2), 1 copy

Evidence: biological system reconstruction evidence based on inference from background scientific knowledge used in manual assertion (ECO:0005547)
References: PMID 1916105, PMID 17876790, PMID 29853175

Complex: Collagen type V trimer variant 2
Complex Portal accession: CPX-2963
Also called: Type V collagen variant 2

Form the fibrils of tendon, ligaments and bones, also present in skin. In bones the fibrils are mineralized with calcium hydroxyapatite.

Properties: Triple-helices consisting of about 1000 amino acids per chain forming a coiled coil structure. Each polypeptide forms a left-handed helix in which every third residue, glycine, comes into the centre of the superhelix. Propeptides (telopeptides) at both ends of the molecular precursor undergo highly complex fibrillogenesis but a significant globular region remains uncleaved. Type V collagens are located within heterotypic fibrils and might actually constitute the core of fibrils.

Gene Ontology: collagen type V trimer (GO:0005588); collagen fibril organization (GO:0030199); extracellular matrix structural constituent (GO:0005201)